# type IV protein arginine methyltransferase
KEGG ortholog K18477
Symbol: RMT2
EC: 2.1.1.322

## Reactions catalysed
  S-Adenosyl-L-methionine + Protein-L-arginine <=> S-Adenosyl-L-homocysteine + Protein N5-methyl-L-arginine (R11221)

## Functional classification
  KEGG Orthology (KO) > Brite Hierarchies > Protein families: genetic information processing > Chromosome and associated proteins
  Enzymes > 2. Transferases > 2.1  Transferring one-carbon groups > 2.1.1  Methyltransferases > 2.1.1.322  type IV protein arginine methyltransferase
  Chromosome and associated proteins > Eukaryotic type > Histone modification proteins > HMTs (histone methyltransferases) > PRMTs (protein arginine metyltransferases)

## Genes in model organisms
  Saccharomyces cerevisiae (budding yeast): RMT2
  Arabidopsis thaliana (thale cress): AT5G65860
  Schizosaccharomyces pombe (fission yeast): rmt2
  Oryza sativa japonica (Japanese rice): 4334192

## Cross-references
  GO: 0016274

## References
  Niewmierzycka A and Clarke S. S-Adenosylmethionine-dependent methylation in Saccharomyces cerevisiae. Identification of a novel protein arginine methyltransferase. J Biol Chem 274:814-24 (1999) PMID:9873020
